ABR (Homo sapiens): relations recorded in Comparative Toxicogenomics Database

ABR is affected by (-)-epigallocatechin 3-gallate [PMID 22079256]; 2-methylcholine [PMID 21179406]; 2-palmitoylglycerol [PMID 37199045]; 4,4'-sulfonyldiphenol [PMID 31601247]; Aflatoxin B2 alpha [PMID 30157460]; Arsenic [PMID 25304211, 31135185]; N(alpha)-methyl-L-tryptophan [PMID 31054353]; N-methyl-4-phenylpyridinium [PMID 24810058]; Selenium [PMID 19244175]; aflatoxin B1 [PMID 30157460]; amosite asbestos [PMID 29626692]; atrazine [PMID 22378314, 25929836]; benzo[a]pyrene [PMID 20064835, 22316170, 26238291, 27901495, 30157460]; benzo[a]pyrene diol epoxide I [PMID 26238291]; benzo[e]pyrene [PMID 30157460]; bisphenol A [PMID 27685785, 29097150, 31601247, 34947998]; cisplatin [PMID 19561079, 27594783]; cobalt dichloride [PMID 19320972, 19376846]; copper(II) sulfate [PMID 19549813]; crocidolite asbestos [PMID 29626692]; cyclosporin A [PMID 25562108]; doxorubicin [PMID 29803840]; fulvestrant [PMID 31601247]; hydrogen peroxide [PMID 21179406]; ivermectin [PMID 32959892].
ABR is affected by lead(0) [PMID 31636367]; menadione [PMID 20044591]; methapyrilene [PMID 30157460]; ozone [PMID 35430440]; potassium chromate [PMID 22079256]; sodium arsenite [PMID 17879257, 29301061, 34032870]; sunitinib [PMID 31533062]; toluene [PMID 26717081]; urethane [PMID 28818685]; valproic acid [PMID 23179753, 25979313, 29154799].